Data on one enzyme class from the literature (BRENDA)

Natural substrates and products:
- UDP-alpha-D-glucose + [GalNAc-alpha-(1->4)]4-GalNAc-alpha-(1->3)-Bac2,4diNAc-diphospho-tritrans,heptacis-undecaprenol -> UDP + [GalNAc-alpha-(1->4)]2-[Glc-beta-(1->3)]-[GalNAc-alpha-(1->4)]2-GalNAc-alpha-(1->3)-Bac2,4diNAc-diphospho-tritrans,heptacis-undecaprenol; Campylobacter jejuni, Campylobacter jejuni NCTC 11168 [Olivier 2006, Kelly 2006, Glover 2005]

Substrates and products:
- in vitro transfer of N,N'-diacetylbacillosamine phosphate onto undecaprenyl phosphate and the in vitro enzymatic synthesis of the heptasacccharide using a chemically synthesized undecaprenyl pyrophosphatelinked N,N'-diacetylbacillosamine. The reactions of PglC, PglA, PglH, PglJ and PglI are coupled in a single reaction vessel, NMR spectrometric product analysis; Campylobacter jejuni [Olivier 2006]

Activators (+):
- PglI prefers native lipids for optimal activity; Campylobacter jejuni [Glover 2005]

Function:
- malfunction (pglI mutation causes loss of the glucose branch, the Glc transferase mutant pglI/kpsM is still able to synthesize a glycan, structure of the N-linked glycan from the pglI mutant by NMR analysis, overview. The oligosaccharide transferred in the pglI mutant contains the entire 6-mer, demonstrating that Glc plays no role in determining the length of the GalNAc backbone); Campylobacter jejuni [Kelly 2006]
- metabolism (PglI acts in the Campylobacter jejuni N-glycan biosynthesis, it is the glucosyltransferase and the putative ABC transporter, N-glycan pathway, overview); Campylobacter jejuni [Kelly 2006]
- metabolism (PglI is part of a general N-linked glycosylation pathway, encoded by the pgl gene cluster, which culminates in the transfer of a heptasaccharide: GalNAc-alpha1,4-GalNAc-alpha1,4-(Glcbeta1,3)-GalNAc-alpha1,4-GalNAc-alpha1,4-GalNAc-alpha1,3-Bac, where Bac is bacillosamine (2,4-diacetamido-2,4,6-trideoxyglucose), from a membrane-anchored undecaprenyldiphosphate-linked donor to the asparagine side chain of proteins at the Asn-X-Ser/Thr motif. The glycosyltransferases, PglA, PglH, PglI, and PglJ, responsible for the biosynthesis of the undecaprenyl diphoshate-linked heptasaccharide. The final branching glucose is added by PglI, and the flippase, WlaB, then flips the completed lipid-linked heptasaccharide into the periplasm); Campylobacter jejuni [Glover 2005]
- metabolism (the Pgl pathway produces the N-linked glycan heptasaccharide GalNAc-alpha1,4-GalNAc-alpha1,4-(Glcbeta1,3)-GalNAc-alpha1,4-GalNAc-alpha1,4-GalNAc-alpha1,3-Bac2,4diNAc-1-Asn. The pathway begins with diphosphate bond formation between the Bac2,4diNAc phosphate and undecaprenylphosphate by Cj1124c (PglC) to form Bac2,4diNAc-alpha1-PP-Und. One N-acetylgalactosamine is linked to the polyisoprenediphosphate-bound N,N'-diacetylbacillosamine by Cj1125c (PglA) to form GalNAc-alpha1,3-Bac2,4diNAc-alpha1-PP-Und. Next, four additional GalNAc and one branching glucose are added sequentially to the isoprene-linked disaccharide by PglJ, PglH, and PglI, to form the heptasaccharide, overview); Campylobacter jejuni [Olivier 2006]

Localisation:
- cell envelope; Campylobacter jejuni [Olivier 2006]
- membrane; Campylobacter jejuni [Glover 2005]

Subunits:
- x * 36000, recombinant His-tagged Pgli, SDS-PAGE; Campylobacter jejuni [Glover 2005]

Molecular weight:
- 36000 Da (x * 36000, recombinant His-tagged Pgli, SDS-PAGE); Campylobacter jejuni [Glover 2005]

pH optimum:
- 7-8 (assay at); Campylobacter jejuni [Glover 2005]

Cloning:
- gene pglI, overexpression of His-tagged PglI in Escherichia coli; Campylobacter jejuni [Glover 2005]

Purification:
- recombinant His-tagged PglI from Escherichia coli by nickel affinity chromatography; Campylobacter jejuni [Glover 2005]

Enzyme: EC 2.4.1.293: GalNAc5-diNAcBac-PP-undecaprenol beta-1,3-glucosyltransferase.
MetaCyc pathways: protein N-glycosylation (bacterial)
Protein:
- gene pglI; Campylobacter jejuni, Campylobacter jejuni NCTC 11168 [Olivier 2006]
- gene pglI, in gene cluster, cj1119c-cj1131c; Campylobacter jejuni, Campylobacter jejuni NCTC 11168 [Kelly 2006]
- gene pglI, pgl gene cluster; Campylobacter jejuni, Campylobacter jejuni NCTC 11168 [Glover 2005]
Names used:
- PglI; Campylobacter jejuni [Olivier 2006, Kelly 2006, Glover 2005]

References:
[Olivier 2006] Olivier, N.B.; Chen, M.M.; Behr, J.R.; Imperiali, B. In vitro biosynthesis of UDP-N,N'-diacetylbacillosamine by enzymes of the Campylobacter jejuni general protein glycosylation system (2006), Biochemistry, 45, 13659-13669.
[Kelly 2006] Kelly, J.; Jarrell, H.; Millar, L.; Tessier, L.; Fiori, L.M.; Lau, P.C.; Allan, B.; Szymanski, C.M. Biosynthesis of the N-linked glycan in Campylobacter jejuni and addition onto protein through block transfer (2006), J. Bacteriol., 188, 2427-2434.
[Glover 2005] Glover, K.J.; Weerapana, E.; Imperiali, B. In vitro assembly of the undecaprenylpyrophosphate-linked heptasaccharide for prokaryotic N-linked glycosylation (2005), Proc. Natl. Acad. Sci. USA, 102, 14255-14259.